Organism: Homo sapiens

Steps (the source gives no order):

(1) SH pentamer transports K+
The small hydrophobic (SH) protein of respiratory syncytial virus (RSV) possesses viroporin properties, forming pentameric ion channels within lipid-raft structures in the Golgi membrane of infected cells (Gan SW et al. 2008, 2012; Triantafilou K et al. 2013; Li Y et al. 2014). The ion channel activity of viral SH results in imbalance of intracellular ions, thus contributing to the activation of NLRP3 inflammasome (Triantafilou K et al. 2013). RSV lacking SH fails to induce NLRP3-mediated caspase-1 activation and IL-1β secretion in human lung epithelial cells (Triantafilou K et al. 2013). Blocking the ion channel activity of SH with a small molecule called pyronin B reduces RSV virus production in monkey epithelial kidney Vero cells suggesting that targeting ion channel activity of SH could be a potential anti-RSV strategy (Li Y et al. 2014). Biochemical and spectroscopic analysis have shown that SH is a transmembrane protein with a single hydrophobic region spanning the membrane and a cytosolic tail at the carboxyl terminus (Carter Sd et al. 2010; Gan SW et al. 2012; Li Y et al. 2014). It is composed of α-helices in the transmembrane domains and a small α-helix at the C-terminus. SH has been shown to form a pentameric arrangement with a central pore in the transmembrane domain (Carter Sd et al. 2010; Gan SW et al. 2012; Li Y et al. 2014). Molecular modeling studies support the idea that SH functions as a viroporin forming pores that increase membrane permeability to ions and small molecules (Carter Sd et al. 2010; Li Y et al. 2014; Araujo GC et al. 2016). Besides inducing NLRP3 inflammasome formation, SH has been implicated in inhibiting apoptotic cell death potentially through its interaction with B cell associated protein 31 (BAP31) (Li Y et al. 2015). Both processes contribute to the pathogenesis of RSV.
This Reactome event shows RSV SH-mediated transport of potassium (K+) ions from the Golgi lumen to the cytosol.
K+ [Golgi lumen] -> K+ [cytosol]
Catalyst: p-SH pentamer [trans-Golgi network membrane], monoatomic cation channel activity
Where:
  p-SH pentamer = complex of 5 p-SH
  p-SH: with O4'-phospho-L-tyrosine
Evidence (PubMed): 25100835, 18369195, 23229815, 20471980, 25854864, 27817112, 22621926
Follows, from another pathway: SH forms a pentamer

(2) G protein binds CX3CR1 on host cell surface
During the initial infection steps, G protein of the respiratory syncytial virus (RSV) acts as the main attachment factor. The G protein possesses a CX3C motif (amino acid residues 182-186 of G protein), present in the natural ligand of the host CX3CR1 receptor, fractalkine, which enables G protein binding to the CX3CR1 receptor (Tripp et al. 2001, Chirkova et al. 2015). Mutations in the CX3C motif of G protein attenuate RSV infection in cotton rats and primary human airway epithelial cells (Ha et al. 2019). In pediatric lung, CX3CR1 was found to be expressed at both mRNA and protein levels in epithelial cells that line the airways. The epithelial cells of the upper airways in pediatric patients also expressed CX3CR1. Infection of primary pediatric human lung epithelial (PHLE) cells by RSV was impaired when PHLE cells were pre-incubated with an anti-CX3CR1 antibody (Anderson et al. 2020). More specifically, CX3CR1was shown to be expressed in the motile cilia of differentiated human airway epithelial cells, where it co-localizes with RSV particles (Jeong et al. 2015; Johnson et al. 2015). CX3CR1 was also shown to be the main human RSV receptor in cotton rats (Green et al. 2021). While RSV is infective in the absence of G protein, the attachment to host cells and viral replication are significantly reduced (Jeong et al. 2015). In a mouse model, antibodies that block interaction between G protein and CX3CR1 reduce lung RSV titers and lung inflammation (Zhang et al. 2010; Johnson et al. 2015). CX3CR1 is expressed in ciliated cells of the primary human airway epithelium culture (HAEC), with expression level varying between cells and between individual HAECs (Chirkova et al. 2015). CX3CR1 enables RSV to infect neonatal-specific regulatory B cells, which may contribute to high viral load and disease severity in infants (Zhivaki et al. 2017).
Besides binding to CX3CR1, G protein also binds to glycosaminoglycans (GAGs), such as heparan sulfate (HS), unbranched disaccharide polymers linked to extracellular portion of transmembrane proteins, known as heparan sulfate proteoglycans (HSPGs), on the host cell surface (Tripp et al. 2001). While GAGs were shown to be important for in vitro infection of cultured host cells, it is unknown how important they are for infection of RSV target cells in vivo (Zhang et al. 2002, Chirkova et al. 2015; Johnson et al. 2015), as heparan sulfate is not detectable on the surface of ciliated airway epithelial cells (Johnson et al. 2015).
In addition to being involved in the viral entry into ciliated epithelial cells of the airways, association of RSV with CX3CR1 is likely involved in immune response to RSV, including innate immune response to RSV infection (Johnson et al. 2011). CX3CR1-positive cells of the immune system are a major component of the cytotoxic response to RSV infection, and the CX3C motif of the viral G protein may reduce the antiviral T cell response to RSV infection (Harcourt et al. 2006). In the unsuccessful formalin-inactivated RSV vaccine that led to enhanced pulmonary disease after live RSV infection, the enhanced secondary inflammatory response was dependent on the presence of CX3C motif in the G protein (Haynes et al. 2003). G protein binding to CX3CR1 is associated with reduced leukocyte migration and chemotaxis, as shown in human peripheral blood mononuclear cells (Tripp et al, 2001; Chirkova et al, 2013), mouse bronchoalveolar, mediastinal lymph node and spleen leukocytes (Harcourt et al, 2006), as well as suppression of cilium-related genes and induction of nucleolin expression (Anderson et al, 2021). A common polymorphism in CX3CR1, CX3CR1 T280M, decreases affinity of CX3CR1 for its ligand fractalkine and is associated with an increased risk of severe RSV bronchiolitis in children (Amanatidou et al. 2006). While mast cells express CX3CR1, they are not efficiently infected by RSV and RSV does not efficiently induce their degranulation unless RSV-infected airway epithelial cells are present (Shirato and Taguchi 2009).
hRSV A virion [extracellular region] + CX3CR1 [plasma membrane] -> hRSV A virion:CX3CR1 [plasma membrane]
Activators (+): HSPGs [plasma membrane]
Where:
  hRSV A virion = complex of 10 p-SH pentamer, Matrix lattice-enclosed hRSV A nucleocapsid, 480 F trimer, 48 Mature G
  Matrix lattice-enclosed hRSV A nucleocapsid = complex of hRSV A nucleocapsid:Packaged RdRP:p-M2-1, 1085 p-M dimer
  hRSV A nucleocapsid:Packaged RdRP:p-M2-1 = complex of 209 RdRP:p-M2-1, hRSV A nucleocapsid
  RdRP:p-M2-1 = complex of P tetramer:L, p-M2-1 tetramer
  P tetramer:L = complex of L:Mg2+, P tetramer
  L:Mg2+ = complex of Nascent L, Mg2+
  P tetramer = complex of 4 p-P
  p-P: with O-phospho-L-serine at 54, O-phospho-L-serine at 116, O-phospho-L-serine at 117, O-phospho-L-serine at 119, O-phospho-L-serine at 156, O-phospho-L-serine at 232, O-phospho-L-serine at 237, O-phospho-L-threonine at 108
  p-M2-1 tetramer = complex of 4 p-M2-1:Zn2+
  p-M2-1:Zn2+ = complex of p-M2-1, Zn2+
  p-M2-1: with O-phospho-L-serine at 58, O-phospho-L-serine at 61
  hRSV A nucleocapsid = complex of 129 Protein N decamer, 80 Protein N hendecamer, hRSV A genomic (-)ssRNA (KT992094)
  Protein N decamer = complex of 10 N(1-391)
  Protein N hendecamer = complex of 11 N(1-391)
  p-M dimer = complex of 2 Protein M
  Protein M: with O-phospho-L-serine at 95, O-phospho-L-threonine at 205
  F trimer = complex of 3 F subunit
  F subunit: with N-glycosylated residue at 500, N-palmitoyl-L-cysteine at 550, half cystine at 439, half cystine at 212
  Mature G: with N-glycosylated residue, N-palmitoyl-L-cysteine, O-glycosyl-L-threonine, O-glucosyl-L-serine
  hRSV A virion:CX3CR1 = complex of hRSV A virion, CX3CR1
  HSPGs = any of HS(1)-PGs, HS(2)-PGs, HS(3)-PGs, HS(4)-PGs, HS(5)-PGs, HS/HPIN-PGs
  HS(1)-PGs = any of HS(1)-AGRN, HS(1)-GPC1, HS(1)-GPC2, HS(1)-GPC3, HS(1)-GPC4, HS(1)-GPC5, HS(1)-GPC6, HS(1)-HSPG2, HS(1)-SDC1, HS(1)-SDC2, HS(1)-SDC3, HS(1)-SDC4
  HS(1)-AGRN: with O-xylosyl-L-serine
  HS(1)-GPC1: with O-xylosyl-L-serine
  HS(1)-GPC2: with O-xylosyl-L-serine
  HS(1)-GPC3: with O-xylosyl-L-serine
  HS(1)-GPC4: with O-xylosyl-L-serine
  HS(1)-GPC5: with O-xylosyl-L-serine
  HS(1)-GPC6: with O-xylosyl-L-serine
  HS(1)-HSPG2: with O-xylosyl-L-serine
  HS(1)-SDC1: with O-xylosyl-L-serine
  HS(1)-SDC2: with O-xylosyl-L-serine
  HS(1)-SDC3: with O-xylosyl-L-serine
  HS(1)-SDC4: with O-xylosyl-L-serine
  HS(2)-PGs = any of HS(2)-AGRN, HS(2)-GPC1, HS(2)-GPC2, HS(2)-GPC3, HS(2)-GPC4, HS(2)-GPC5, HS(2)-GPC6, HS(2)-HSPG2, HS(2)-SDC1, HS(2)-SDC2, HS(2)-SDC3, HS(2)-SDC4
  HS(2)-AGRN: with O-xylosyl-L-serine
  HS(2)-GPC1: with O-xylosyl-L-serine
  HS(2)-GPC2: with O-xylosyl-L-serine
  HS(2)-GPC3: with O-xylosyl-L-serine
  HS(2)-GPC4: with O-xylosyl-L-serine
  HS(2)-GPC5: with O-xylosyl-L-serine
  HS(2)-GPC6: with O-xylosyl-L-serine
  HS(2)-HSPG2: with O-xylosyl-L-serine
  HS(2)-SDC1: with O-xylosyl-L-serine
  HS(2)-SDC2: with O-xylosyl-L-serine
  HS(2)-SDC3: with O-xylosyl-L-serine
  HS(2)-SDC4: with O-xylosyl-L-serine
  HS(3)-PGs = any of HS(3)-AGRN, HS(3)-GPC1, HS(3)-GPC2, HS(3)-GPC3, HS(3)-GPC4, HS(3)-GPC5, HS(3)-GPC6, HS(3)-HSPG2, HS(3)-SDC1, HS(3)-SDC2, HS(3)-SDC3, HS(3)-SDC4
  HS(3)-AGRN: with O-xylosyl-L-serine
  HS(3)-GPC1: with O-xylosyl-L-serine
  HS(3)-GPC2: with O-xylosyl-L-serine
  HS(3)-GPC3: with O-xylosyl-L-serine
  HS(3)-GPC4: with O-xylosyl-L-serine
  HS(3)-GPC5: with O-xylosyl-L-serine
  HS(3)-GPC6: with O-xylosyl-L-serine
  HS(3)-HSPG2: with O-xylosyl-L-serine
  HS(3)-SDC1: with O-xylosyl-L-serine
  HS(3)-SDC2: with O-xylosyl-L-serine
  HS(3)-SDC3: with O-xylosyl-L-serine
  HS(3)-SDC4: with O-xylosyl-L-serine
  HS(4)-PGs = any of HS(4)-AGRN, HS(4)-GPC1, HS(4)-GPC2, HS(4)-GPC3, HS(4)-GPC4, HS(4)-GPC5, HS(4)-GPC6, HS(4)-HSPG2, HS(4)-SDC1, HS(4)-SDC2, HS(4)-SDC3, HS(4)-SDC4
  HS(4)-AGRN: with O-xylosyl-L-serine
  HS(4)-GPC1: with O-xylosyl-L-serine
  HS(4)-GPC2: with O-xylosyl-L-serine
  HS(4)-GPC3: with O-xylosyl-L-serine
  HS(4)-GPC4: with O-xylosyl-L-serine
  HS(4)-GPC5: with O-xylosyl-L-serine
  HS(4)-GPC6: with O-xylosyl-L-serine
  HS(4)-HSPG2: with O-xylosyl-L-serine
  HS(4)-SDC1: with O-xylosyl-L-serine
  HS(4)-SDC2: with O-xylosyl-L-serine
  HS(4)-SDC3: with O-xylosyl-L-serine
  HS(4)-SDC4: with O-xylosyl-L-serine
  HS(5)-PGs = any of HS(5)-AGRN, HS(5)-GPC1, HS(5)-GPC2, HS(5)-GPC3, HS(5)-GPC4, HS(5)-GPC5, HS(5)-GPC6, HS(5)-HSPG2, HS(5)-SDC1, HS(5)-SDC2, HS(5)-SDC3, HS(5)-SDC4
  HS(5)-AGRN: with O-xylosyl-L-serine
  HS(5)-GPC1: with O-xylosyl-L-serine
  HS(5)-GPC2: with O-xylosyl-L-serine
  HS(5)-GPC3: with O-xylosyl-L-serine
  HS(5)-GPC4: with O-xylosyl-L-serine
  HS(5)-GPC5: with O-xylosyl-L-serine
  HS(5)-GPC6: with O-xylosyl-L-serine
  HS(5)-HSPG2: with O-xylosyl-L-serine
  HS(5)-SDC1: with O-xylosyl-L-serine
  HS(5)-SDC2: with O-xylosyl-L-serine
  HS(5)-SDC3: with O-xylosyl-L-serine
  HS(5)-SDC4: with O-xylosyl-L-serine
  HS/HPIN-PGs = any of HS(6)-AGRN, HS(6)-GPC1, HS(6)-GPC2, HS(6)-GPC3, HS(6)-GPC4, HS(6)-GPC5, HS(6)-GPC6, HS(6)-HSPG2, HS(6)-SDC1, HS(6)-SDC2, HS(6)-SDC3, HS(6)-SDC4
  HS(6)-AGRN: with O-xylosyl-L-serine
  HS(6)-GPC1: with O-xylosyl-L-serine
  HS(6)-GPC2: with O-xylosyl-L-serine
  HS(6)-GPC3: with O-xylosyl-L-serine
  HS(6)-GPC4: with O-xylosyl-L-serine
  HS(6)-GPC5: with O-xylosyl-L-serine
  HS(6)-GPC6: with O-xylosyl-L-serine
  HS(6)-HSPG2: with O-xylosyl-L-serine
  HS(6)-SDC1: with O-xylosyl-L-serine
  HS(6)-SDC2: with O-xylosyl-L-serine
  HS(6)-SDC3: with O-xylosyl-L-serine
  HS(6)-SDC4: with O-xylosyl-L-serine
Evidence (PubMed): 26297201, 28228284, 26658574, 16645504, 34037420, 22330646, 31726465, 12941892, 26107373, 16424189, 11477410, 31330970, 24089561, 33731455, 19195674, 19864390
Leads on, in another pathway, to: F protein binds NCL on host cell surface

(3) RSV ssRNA binds C-ter TLR7 dimer
Endosomal recognition of single stranded (ss) RNA occurs by means of toll-like receptor 7 (TLR7) and TLR8 leading to induction of type I and type III interferons and proinflammatory cytokines via a MyD88-mediated signaling pathway (reviewed in Lester SN & Li K 2014; Tatematsu M et al. 2018). Viruses can enter mammalian cells using endosomal or phagosomal pathways delivering their genomes to endosomal compartments (reviewed by Cossart P & Helenius A 2014). For example, entry of respiratory syncytial virus (RSV), a (−)-sense ssRNA virus, occurs through clathrin-mediated endocytosis (Kolokoltsov AA et al. 2007; Krzyzaniak MA et al. 2013). Additionally, autophagy-dependent transfer of viral RNA products from the cytoplasmic viral replication sites into the endosome can trigger the TLR7/8-mediated immune responses (Lee HK et al. 2007). TLR7 likely plays a crucial role in the recognition of RSV. RSV infection upregulates TLR7 expression in human epithelial A549 cells (Dou Y et al. 2013; Sun T et al. 2018) and in the lung tissue of infected mice (Huang S et al. 2009; Lukacs NW et al. 2010). In the mouse model, the TLR7-MyD88 pathway has been found to be essential for the CD8+ T cell response, induction of type I interferon, and proinflammatory cytokines in mouse plasmacytoid dendritic cells (pDCs) during RSV infection (Davidson S et al. 2011; Kim TH et al. 2019). TLR7 or MyD88 deficiency in mice leads to a more severe RSV infection, characterized by mucus production, inflammation, and altered T cell responses with increased production of mucogenic cytokines (Rudd BD et al. 2007; Lukacs NW et al. 2010; Davidson S et al. 2011). Imiquimod, a TLR7 agonist, exhibits direct antiviral activity against RSV and modulates cytokine responses through the PKA pathway in human epithelial Hep-2 and A549 cells, suggesting that the drug may have therapeutic potential in controlling RSV pathogenesis (Salinas FM et al. 2020). Further, Schlender J et al. (2005) showed that RSV can inhibit type I interferon production in human pDCs stimulated with TLR7/9 agonists.
This Reactome event shows recognition of RSV ssRNA by TLR7 in the endosome lumen. However, the molecular mechanisms underlying activation/modulation of the TLR7 signaling pathway by RSV are not fully understood.
C-ter TLR7 dimer [endosome membrane] + RSV ssRNA [endosome lumen] -> C-ter TLR7 dimer: RSV ssRNA [endosome membrane]
Negative regulators: C-ter TLR7 dimer:HCQ [endosome membrane]
Where:
  C-ter TLR7 dimer = complex of 2 C-ter TLR7
  RSV ssRNA = any of hRSV A antigenomic (+)ssRNA (U39662), hRSV A genomic (-)ssRNA (U39662)
  C-ter TLR7 dimer: RSV ssRNA = complex of C-ter TLR7 dimer, RSV ssRNA
  C-ter TLR7 dimer:HCQ = complex of C-ter TLR7 dimer, HCQ
  HCQ = hydroxychloroquine [Guide to Pharmacology:7198]
Evidence (PubMed): 14976261, 20624950, 21482736, 31398816, 30404092, 17442966, 17494077, 29392496, 25085912, 17272685, 19445181, 15827165, 32387475, 23593008

(4) RSV sG binds TLR2:TLR6
The RSV glycoprotein (G) is a major surface protein that plays a crucial role in viral attachment and entry into host cells. The viral G protein was found to bind to a complex formed by two Toll-like receptors (TLRs), specifically TLR2 and TLR6. TLRs are pattern recognition receptors (PRRs) that sense pathogen-associated molecular patterns (PAMPs) to trigger immune response. The interaction between hRSV G and TLR2:TLR6 is thought to activate the TLR2:TLR6 signaling cascade leading to the production of various immune mediators, including pro-inflammatory cytokines, chemokines, and type I interferons in human primary small airway epithelial cells (HSAECs) (Alshaghdali K et al. 2021). In vivo studies using knockout mice further confirm an involvement of TLR2:TLR6 in recognition of RSV (Murawski MR et al. 2009).
Secreted glycoprotein G [extracellular region] + TLR6:TLR2 [plasma membrane] -> TLR6:TLR2:sG [plasma membrane]
Where:
  Secreted glycoprotein G: with N-glycosylated residue, O-glycosyl-L-threonine
  TLR6:TLR2 = complex of TLR2, TLR6
  TLR6:TLR2:sG = complex of Secreted glycoprotein G, TLR6:TLR2
Evidence (PubMed): 19019963, 34279194

(5) RSV dsRNA binds DDX58
Retinoic acid-inducible gene I (RIG-I)-like receptors (RIG-I and MDA5), encoded by the DDX58 and IFIH1 genes, respectively, detect the presence of double-stranded RNA within the cell cytosol (reviewed by Chow KT et al. 2018; Rehwinkel J & Gack MU 2020). DDX58 (RIG-I) is activated by short 5' triphosphorylated dsRNA, while IFIH1 (MDA5) is triggered by long double-stranded RNA molecules regardless of their 5' phosphorylation status. Upon detection, both RIG-I and MDA5 transmit signals through the adaptor protein mitochondrial antiviral-signaling protein (MAVS) to induce the activation of transcription factors interferon receptor factor 3 (IRF-3) and nuclear factor kappa B (NF-kappa-B), which ultimately results in the induction of type I interferons.
Respiratory syncytial virus (RSV) induces DDX58 (RIG-I) activity to mediate production of inflammatory cytokines and chemokines (Liu P et al. 2007; Okabayashi T et al. 2011; Guo X et al. 2015; Martín-Vicente M et al. 2019). Immunoprecipitation assay showed that DDX58 (RIG-I) binds to RSV RNA (Liu P et al. 2007). Upregulation of DDX58 expression was observed following RSV infection in human bronchiolar carcinoma cell line A549 (Liu P et al. 2007; Guo X et al. 2015) and in human primary peripheral blood mononuclear cells (PBMCs) (Vissers M et al. 2012). Both type I IFN-α/β and type III IFN-λ were induced by RSV infection in A549 cells in a DDX58 (RIG-I)-dependent manner (Okabayashi T et al. 2011). Suppression of DDX58 in RSV-infected human primary nasal epithelial cells (hTERT-NECs) reduced the production of IFN-λ, but not type I IFNs, indicating that DDX58 (RIG-I) plays a prominent role in inducing type III IFN in NECs (Okabayashi T et al. 2011). RSV-induced phosphorylation of NF-kappa B p65 at serine 536 in A549 cells was shown to be dependent upon the presence of RIG-I, MAVS, TRAF6, and IKK beta (Yoboua F et al. 2010). Silencing DDX58(RIG-I) in A549 cells using siRNA inhibits the activation of both NF-κB and IRF3 transcription factors, as well as the expression of IFN-β, CXCL10, CCL5, ISG15, TNF-α, and IL-6, during early stages of RSV infection (Liu P et al. 2007; Yamamoto K et al. 2016; Martín-Vicente M et al. 2019). Additionally, siRNA-mediated suppression of RIG-I expression in A549 or Vero cells blocks DDX58 (RIG-I) induction by RSV infection, preventing the upregulation of NLRC5, MHC-I, and the phosphorylation of IRF3, all of which are essential for an effective IFN response (Guo X et al. 2015). Further, immunofluorescence assay showed that DDX58 (RIG-I), IFIH1 (MDA5) and MAVS co-localized with RSV genomic RNA (RSV A2 strain) in the small inclusion bodies in A549 cells (Lifland AW et al. 2012). Pretreatment of human, mouse, or ferret airway cell lines with a synthetic DDX58 (RIG-I) agonist (3pRNA) before RSV infection reduces susceptibility to the virus and inhibits its replication (Schwab LSU et al. 2022). A single intravenous injection of mice or ferrets with 3pRNA prior to RSV infection significantly restricts virus growth in the lungs (Schwab LSU et al. 2022). Clinical studies have shown a positive correlation between RSV viral load and the expression of RIG-1 mRNA in infants with RSV-induced bronchiolitis (Scagnolari C et al. 2009). The significance of the DDX58-signaling pathway was also demonstrated in an in vivo infectious model using MAVS-deficient mice, which exhibited reduced IFN-I production and pro-inflammatory cytokine expression in response to RSV (Demoor T et al. 2012; Kirsebom FCM et al. 2019; Paulsen M et al. 2020). These findings suggest a crucial role for DDX58 (RIG-I) in host defense against RSV infection.
The replication/transcription process of RSV, a (−)-sense ssRNA virus, is coordinated by nucleoprotein (N), large protein (L), phosphoprotein (P), and M2-1 protein. Viral N, L, P , M2-1 and RSV RNA form the RNA synthesis ribonucleoprotein (RNP) complex (reviewed by Cao D et al. 2021). This complex serves as a template for RNA replication, generating the (+) RNA antigenome and the (-) RNA genome, as well as for RNA transcription, producing capped and poly-adenylated mRNAs. Within this complex, the catalytic core L polypeptide performs various enzymatic activities including RNA-dependent RNA polymerase (RdRp) activity, polyribonucleotidyl transferase activity, which is essential for mRNA 5' cap addition, and methyltransferase activity to catalyze the cap methylation at both N7- and 2′-O-positions (reviewed by Sutto-Ortiz P et al. 2023). The interaction of the cofactor P with multiple proteins, including L and M2-1, enables conformational changes necessary to perform various enzymatic activities during the viral replication/transcription process. The M2-1 protein is required for RSV transcription to prevent premature transcription termination by increasing the processivity of the RdRp complex. Further, during RNA replication, the viral RNA polymerase activity can generate both standard (such as genomic) viral RNA and nonstandard viral RNA (reviewed by Vignuzzi M  & López CB 2019; González Aparicio LJ et al. 2022). One type of nonstandard viral genome is known as copy-back viral genomes (cbVGs). These cbVGs are produced when the polymerase enzyme dissociates from the template strand at a specific breakpoint and then resumes elongation at a downstream rejoin point (reviewed by Vignuzzi M  & López CB 2019; González Aparicio LJ et al. 2022). This process creates a complementary end to the 5' end of the nascent genomic RNA, resulting in the formation of double-stranded cbVG structures. RSV infection has been shown to generate cbVGs in vitro and in vivo (Sun Y et al. 2015; 2019; Felt SA et al. 2022). The accumulation of cbVGs is thought to modulate the viral replication and stimulate host immune responses via PRRs including TLR3, DDX58 and IFIH1 (reviewed by Vignuzzi M  & López CB 2019; González Aparicio LJ et al. 2022).
This Reactome event shows binding of RSV dsRNA species to RIG-I (DDX58).
2 DDX58 (RIGI) + RSV 5'-ppp dsRNA, copy-back structured (U39662) + 2 ATP -> RSV dsRNA:DDX58:ATP
Takes place in: cytosol
Where:
  RSV dsRNA:DDX58:ATP = complex of 2 DDX58 (RIGI), RSV 5'-ppp dsRNA, copy-back structured (U39662), 2 ATP
Evidence (PubMed): 22623778, 26336095, 33123150, 35861054, 27468646, 32203325, 31358860, 20410276, 31160826, 19386802, 22730064, 36325033, 35658541, 17108032, 34063087, 36851554, 31035368, 25972545, 21816185, 29677479

(6) RSV G binds CD209,CLEC4M
Respiratory syncytial virus (RSV) glycoprotein G, as part of the RSV virion, binds to the C-type lectins CD209 (DC-SIGN) and CLEC4M (L-SIGN) on the plasma membrane inducing ERK1/2 phosphorylation (Johnson et al, 2012).
CD209,CLEC4M [plasma membrane] + hRSV A virion [extracellular region] -> RSV virion:CD209,CLEC4M [plasma membrane]
Where:
  CD209,CLEC4M = any of CD209, CLEC4M
  RSV virion:CD209,CLEC4M = complex of CD209,CLEC4M, hRSV A virion
Evidence (PubMed): 22090124

(7) RSV dsRNA binds TLR3
Viral infections, including those by single-stranded (ss) DNA viruses, positive (+)- and negative (-)-sense RNA viruses, produce immunostimulatory double-stranded RNA intermediates during viral replication cycle (reviewed by Chen YG & Hur S 2022). The presence of dsRNA is sensed by pattern recognition receptors (PRR) such as Toll-like receptor 3 (TLR3) which detects viral dsRNA in the lumen of the endosome (Alexopoulou L et al. 2001; Liu L et al. 2008; reviewed by Chen Y et al. 2021). Human respiratory syncytial virus (hRSV or RSV) induces TLR3 activity to mediate production of inflammatory cytokines and chemokines in RSV-infected human epithelial cells and fibroblasts (Rudd BD et al. 2005; Groskreutz DJ et al. 2006; Dou Y et al. 2013; Liu D et al. 2018). Increased TLR3 expression was detected in sputum samples from RSV-positive patients with acute exacerbations of chronic obstructive pulmonary disease (Liu D et al. 2018). In vivo studies in mice further confirm that TLR3 mediates host immune responses upon RSV infection (Rudd BD et al. 2006; Huang S et al. 2009; Aeffner F et al. 2011; Qi F et al. 2015).
The replication/transcription process of RSV, a (−)-sense ssRNA virus, is coordinated by nucleoprotein (N), large protein (L), phosphoprotein (P), and M2-1 protein. Viral N, L, P , M2-1 and RSV RNA form the RNA synthesis ribonucleoprotein (RNP) complex (reviewed by Cao D et al. 2021). This complex serves as a template for RNA replication, generating the (+) RNA antigenome and the (-) RNA genome, as well as for RNA transcription, producing capped and poly-adenylated mRNAs. Within this complex, the catalytic core L polypeptide performs various enzymatic activities including RNA-dependent RNA polymerase (RdRp) activity, polyribonucleotidyl transferase activity, which is essential for mRNA 5' cap addition, and methyltransferase activity to catalyze the cap methylation at both N7- and 2′-O-positions (reviewed by Sutto-Ortiz P et al. 2023). The interaction of the cofactor P with multiple proteins, including L and M2-1, enables conformational changes necessary to perform various enzymatic activities during the viral replication/transcription process. The M2-1 protein is required for RSV transcription to prevent premature transcription termination by increasing the processivity of the RdRp complex. Further, during RNA replication, the viral RNA polymerase activity can generate both standard (such as genomic) viral RNA and nonstandard viral RNA (reviewed by Vignuzzi M & López CB 2019; González Aparicio LJ et al. 2022).
One type of nonstandard viral genome is known as copy-back viral genomes (cbVGs). These cbVGs are produced when the polymerase enzyme dissociates from the template strand at a specific breakpoint and then resumes elongation at a downstream rejoin point (reviewed by Vignuzzi M  & López CB 2019; González Aparicio LJ et al. 2022). This process creates a complementary end to the 5' end of the nascent genomic RNA, resulting in the formation of double-stranded cbVG structures. RSV infection has been shown to generate cbVGs in vitro and in vivo (Sun Y et al. 2015; 2019; Felt SA et al. 2022). The accumulation of cbVGs is thought to modulate the viral replication and stimulate host immune responses via PRRs including TLR3 and RIG-I-like receptors (DDX58 and IFIH1) (reviewed by Vignuzzi M  & López CB 2019; González Aparicio LJ et al. 2022).
This Reactome event shows binding of RSV dsRNA species to TLR3. Upon ligand recognition, TLR3 recruits Toll/interleukin-1 receptor (TIR)-domain-containing adapter-inducing interferon-β (TRIF or TICAM1) to induce the activation of transcription factors interferon receptor factor 3 (IRF-3) and nuclear factor kappa B (NF-kappa-B), which ultimately results in the induction of type I interferons (IFN-α, β).
2 TLR3 [endosome membrane] + RSV copy-back structured dsRNA (KT992094) [endosome lumen] -> TLR3:RSV copy-back dsRNA [endosome membrane]
Where:
  TLR3:RSV copy-back dsRNA = complex of 2 TLR3, RSV copy-back structured dsRNA (KT992094)
Evidence (PubMed): 21478252, 30995283, 18420935, 26336095, 15731229, 31160826, 16424203, 36325033, 26603638, 16424225, 35658541, 11607032, 24039959, 34414698, 34063087, 36851554, 19445181, 29264743

(8) NS1 (1C) binds H2BC15
The 1C (NS1) protein of hRSV binds to histone H2B type 1-N (H2B1N, H2BD, H2BC15) in the nucleus, inducing histone ubiquitination and affecting subsequent HOX gene expression (Tan et al, 2013).
1C + HIST1H2BN -> HIST1H2BN:1C
Takes place in: nucleoplasm
Where:
  HIST1H2BN:1C = complex of 1C, HIST1H2BN
Evidence (PubMed): 23054021
Follows, from another pathway: NS1 (1C) localizes to nucleus

(9) NS2 (1B) binds to MAP1B
Human respiratory syncytial virus (hRSV) nonstructural protein NS2 binds to the heavy chain of microtubule-associated protein 1B (MAP1B). The mechanistic role of MAP1B in NS2 function and localization remains unknown (Swedan et al, 2011).
1B + MAP1B(2-2206) -> 1B:MAP1B(2-2206)
Takes place in: cytosol
Where:
  1B:MAP1B(2-2206) = complex of 1B, MAP1B(2-2206)
Evidence (PubMed): 21795342
Follows, from another pathway: NS2 (1B) mRNA is translated into protein NS2

(10) sG binds to HSPGs
The secreted soluble isoform of hRSV G protein (sG) binds to proteoglycans on the surface of host cells (Escribano-Romero et al, 2004). sG has been reported to enhance cytotoxic T-cell responses in mice, act as an antigen decoy, and modulate Fc-mediated antibody anti-viral activity (reviewed by Anderson et al, 2021).
HSPGs [plasma membrane] + Secreted glycoprotein G [extracellular region] -> HSPGs:sG [extracellular region]
Where:
  HSPGs:sG = complex of HSPGs, Secreted glycoprotein G
Evidence (PubMed): 34372490, 15016875

(11) RSV F binds TLR4:LY96:CD14
Respiratory syncytial virus (RSV) fusion glycoprotein (F) is synthesized as an inactive precursor that is proteolytically cleaved into covalently linked F2 and F1 polypeptides to become fusion competent (González-Reyes et al. 2001). The N-terminal fragment of F1, which includes the fusion peptide, interacts with human lymphocyte antigen 96 (LY96 or MD2), a co-receptor of Toll-like receptor 4 (TLR4) (Rallabhandi et al. 2012).
This Reactome event shows interaction between the virion-bound F protein and the host TLR4:MD2 complex leading to the production of pro-inflammatory cytokines via the MyD88-dependent or independent pathways.
Multiple lines of evidence indicate that F protein binding activates TLR4 signaling, although the precise mechanism is not known (Kurt-Jones et al. 2000; Rallabhandi et al. 2012). Yuan et al. 2018 showed colocalization of RSV (strain Long) F protein with TLR4 but a decrease of TLR4 expression after infection. Increased TLR4 expression upon RSV infection has also been reported (Monick et al. 2003; Gagro et al. 2004). The consensus is also lacking with respect to which form of F protein (virion-associated or purified protein) activates TLR4 signaling (Rallabhandi P et al. 2012; Marr and Turvey 2012; Lizundia et al. 2008).
Functional TLR4 signaling is required to mount an immune response against RSV. Polymorphisms in the TLR4 and CD14 genes have been associated with severity of RSV infection (Tal et al. 2004; Inoue et al. 2007). Lack of CD14 function leads to impaired TLR4-mediated immune responses in human peripheral blood mononuclear cells (PBMCs) in response to viral F (Kurt-Jones et al. 2000; Besteman et al. 2022), and the CD14-deficient patients develop recurrent RSV bronchiolitis (Besteman et al. 2022). TLR4 knockout mice show persistent RSV infection, impaired cytotoxicity of NK cells, decreased pulmonary CD14+ cell infiltration (Haynes et al. 2001) and reduced expression of inflammatory cytokines (Kurt-Jones et al. 2000; Haynes et al. 2001). Macrophages from LY96-deficient mice fail to express interleukin 1β (IL-1β) upon F protein treatment (Rallabhandi P et al. 2012). Intact TLR4/MyD88 signaling is required for optimal RSV immune response in mice and protection against RSV (Cyr et al. 2009). Intense TLR4 signaling can result in a more severe disease. The interaction of the RSV F protein with TLR4 receptor on the surface of neutrophils may promote release of neutrophil extracellular traps, which may exacerbate inflammation of the airways (Funchal et al. 2015). MEG3 lncRNA, which suppresses TLR4 signaling, has a protective effect against RSV disease severity (Tao et al. 2018). RSV infection can lead to increased TLR4 expression (Monick et al. 2003; Gagro et al. 2004). Increased level of TLR4 may sensitize airway epithelium to bacterial endotoxin LPS (lipopolysaccharide), leading to exacerbated airway inflammation (Monick et al. 2003), possibly through LPS-induced IL6 production in RSV-infected epithelial cells (Xie et al. 2009). In infected infants, LPS exposure and TLR4 genotype influence disease phenotypes (Caballero et al. 2015).
It is unlikely that the binding of F protein to the TLR4 receptor complex contributes to RSV entry into host cells or that the activation of TLR4 signaling requires viral internalization. While a mouse study has shown that TLR4/Myd88/p38 MAPK signaling cascade may aid in viral internalization (Marchant et al. 2010), other studies have not confirmed this. RSV-mediated, TLR4-dependent NF-kappa-B activation in alveolar macrophages is independent of viral replication (Haeberle et al. 2002). RSV can infect B lymphocytes, but this infection and upregulation of B lymphocyte activation markers is independent of TLR4 (Rico et al. 2010). Infection of macrophages by RSV is TLR4-independent, but differentiation of RSV-infected macrophages into so-called alternatively activated macrophages is dependent on TLR4 signaling (Shirey et al. 2010; Nikonova et al. 2018).
TLR4:LY96 [plasma membrane] + hRSV A virion [extracellular region] + CD14 [extracellular region] -> TLR4:LY96:CD14:RSV A virion [plasma membrane]
Where:
  TLR4:LY96 = complex of 2xN4GlycoAsn-LY96, 2xN4GlycoAsn-TLR4
  2xN4GlycoAsn-LY96: with N4-glycosyl-L-asparagine at 26, N4-glycosyl-L-asparagine at 114
  2xN4GlycoAsn-TLR4: with N4-glycosyl-L-asparagine at 526, N4-glycosyl-L-asparagine at 575
  CD14 = any of CD14(20-345), GPI-N345-CD14
  GPI-N345-CD14: with N-asparaginyl-glycosylphosphatidylinositolethanolamine at 345
  TLR4:LY96:CD14:RSV A virion = complex of TLR4:LY96, hRSV A virion, CD14
Evidence (PubMed): 17471431, 25555213, 20404812, 18948841, 14565959, 18669608, 14738455, 12402188, 20702616, 22872782, 29257348, 25856628, 35429403, 11062499, 11602714, 15048726, 29427996, 15143473, 30713767, 11493675, 19013492, 20362337, 22535679

(12) SH binds to BCAP31
HRSV small hydrophobic protein binds B-cell receptor-associated protein 31 (BCAP31, BAP31) in the endoplasmic reticulum membrane, which may lead to sequestering of BAP31 from contacts with other cellular proteins (Li et al, 2015).
BCAP31 + SH0 -> SH:BCAP31
Takes place in: endoplasmic reticulum membrane
Where:
  SH:BCAP31 = complex of BCAP31, SH0
Evidence (PubMed): 25854864

(13) NS1 (1C) binds to Mediator complex
In the nucleus, human respiratory syncytial virus (hRSV) nonstructural protein 1C (NS1) binds to the Mediator complex through subunit MED25, but it also binds to other subunits. Mediator forms a bridge between transcription factors and the polymerase II complex. It is presently unclear how much binding of NS1 affects host gene transcription (Wu et al, 2012; Pei et al, 2021; Dong et al, 2022; Van Royen et al, 2022).
Mediator Complex (consensus) + 1C -> Mediator:1C
Takes place in: nucleoplasm
Where:
  Mediator Complex (consensus) = complex of MED29, MED9, MED31, MED19, MED26, MED21, CDK19, MED16, CDK8, MED18, MED15, MED10, MED22, MED24, MED13, MED6, CCNC, MED25, MED11, MED20, MED30, MED28, MED23, MED13L, MED8, MED1, MED12, MED17, MED7, MED4, MED27, MED14
  Mediator:1C = complex of Mediator Complex (consensus), 1C
Evidence (PubMed): 22593156, 34644581, 35907573, 36102648
Follows, from another pathway: NS1 (1C) localizes to nucleus

(14) OAS2 binds viral dsRNA
The human oligoadenylate synthetase 2 (OAS2) is activated by double-stranded RNA (dsRNA) (Hovanessian AG et al. 1988; Behera AK et al. 2002; Kristiansen H et al. 2011).
OAS2 + hRSV A dsRNA intermediate form -> OAS2:OAS2 ligand
Takes place in: cytosol
Where:
  hRSV A dsRNA intermediate form = complex of Replicated hRSV A genomic (-)ssRNA (KT992094), hRSV A antigenomic (+)ssRNA (KT992094)
  OAS2:OAS2 ligand = complex of OAS2, hRSV A dsRNA intermediate form
Evidence (PubMed): 11980899, 9880569, 21142819, 11986302, 3350819
Follows, from another pathway: Formation of hRSV A dsRNA intermediate form
Leads on, in another pathway, to: OAS2 dimerizes

(15) ISGylation of BECN1
Beclin-1 (BECN1) is an activator of autophagy. Its activity is decreased by ISGylation of two residues, triggered by interferon-beta. Human respiratory syncytial virus (hRSV) NS2 protein inhibits BECN1 ISGylation to activate autophagy pathways during hRSV infection (Chiok et al, 2022).
BECN1 + 2 ISG15:UBCH8:ISG15 E3 ligase + 2 ATP -> 2 AMP + ISG15:BECN1 + 2 PPi + 2 ISG15 E3 ligases + 2 UBE2L6
Takes place in: cytosol
Negative regulators: 1B
Where:
  ISG15:UBCH8:ISG15 E3 ligase = complex of ISG15:UBCH8, ISG15 E3 ligases
  ISG15:UBCH8 = complex of ISG15, UBE2L6
  ISG15 E3 ligases = any of HERC5, ARIH1, TRIM25
  ISG15:BECN1 = complex of ISG15-K-BECN1, ISG15
  ISG15-K-BECN1: with 2 x crosslinked L-lysine residue
Evidence (PubMed): 35038909
Follows, from another pathway: NS2 (1B) mRNA is translated into protein NS2

Members (sub-pathways included) (97): AGRN, ARIH1, BCAP31, BECN1, CCNC, CD14, CD209, CDK19, CDK8, CLEC4M, CREBBP, CUL5, CX3CR1, EIF2AK2, ELOB, ELOC, EP300, GPC1, GPC2, GPC3, GPC4, GPC5, GPC6, H2BC15, HERC5, HSPG2, IFIH1, IFNA1, IFNA10, IFNA14, IFNA16, IFNA17, IFNA2, IFNA21, IFNA4, IFNA5, IFNA6, IFNA7, IFNA8, IFNAR1, IFNAR2, IFNB1, IRF3, ISG15, JAK1, LY96, MAP1B, MAVS, MED1, MED10, MED11, MED12, MED13, MED13L, MED14, MED15, MED16, MED17, MED18, MED19, MED20, MED21, MED22, MED23, MED24, MED25, MED26, MED27, MED28, MED29, MED30, MED31, MED4, MED6, MED7, MED8, MED9, OAS2, RBX1, RIGI, RPS27A, SDC1, SDC2, SDC3, SDC4, STAT2, TLR2, TLR3, TLR4, TLR6, TLR7, TRIM25, TYK2, UBA52, UBB, UBC, UBE2L6
Human respiratory syncytial virus A2 genes: 1B, 1C, F, G, L, M, M2-1, N, P, SH
Human respiratory syncytial virus A genes: KT992094, U39662

Name of the pathway: RSV-host interactions
Reactome R-HSA-9833110; GO: symbiont-mediated perturbation of host process (GO:0044003)

Part of: Respiratory Syncytial Virus Infection Pathway
Sub-pathways:
- Evasion by RSV of host interferon responses

Airway epithelial cells are the primary target for human respiratory syncytial virus (hRSV) and other inhaled pathogens (Zhang et al., 2002). In response to RSV infection, airway epithelial cells initiate both inflammatory responses and antiviral immune responses to effectively eliminate the virus (reviewed by Espinoza, Bueno et al., 2014; Lay et al., 2016; Hu et al., 2020; Ouyang et al., 2022). Pattern recognition receptors (PRRs), including Toll-like receptors (TLRs) and retinoic acid-inducible gene-I-like receptors (RLRs), detect viral components such as RSV genomic RNA and trigger the production of pro-inflammatory cytokines, chemokines, and type I interferons (Liu et al. 2007; reviewed by Espinoza et al., 2014; Hu et al., 2020; Ouyang et al., 2022). Additionally, airway epithelial cells recruit other innate immune cells including polymorphonuclear leukocytes (PMNs), macrophages, and natural killer cells to establish an antiviral environment and facilitate the resolution of inflammation within the lungs (Miura 2019). The impact of RSV infection on the host cell transcriptome and proteome is reviewed by Hu et al., 2020. The adaptive immune response controls RSV infection by secreting antibodies (Jones et al., 2018; Fong et al., 2023) or by cytotoxic T lymphocytes (CTLs) that recognize and eliminate RSV-infected cells (Lukens et al., 2010; De et al., 2023). RSV evolved strategies to evade or subvert these host responses, allowing an infection to be established and persist within the host (reviewed by Espinoza, Bohmwald et al., 2014; Lay et al., 2016; Hu et al., 2020; Brasier 2020; Stephens & Varga 2020; Ouyang et al., 2022; van Royen et al., 2022). For example, the NS1 and NS2 proteins target the signaling molecules involved in the innate immune response suppressing PRR-induced IFN production and IFN-mediated signaling pathways (reviewed by Sedeyn et al., 2019; Thornhill & Verhoeven, 2020). Viral SH has been implicated in inhibiting apoptotic pathway, a type of non-inflammatory cell death that limits viral propagation (Li et al., 2015). At the same time, Triantafilou et al. (2013) have reported that viral SH promotes an inflammatory necrotic cell death to release the cell content. Further, the binding of RSV G protein to leukocytes involves the host CX3C chemokine receptor 1 (CX3CR1) and results in blocking signaling and trafficking of CX3CR1-expressing Th1 immune cells to the lungs, facilitating RSV infection (Harcourt et al., 2006). The hRSV NS2 protein induces cell shedding into large airways causing an acute airway obstruction in an animal model of RSV infection through an unknown mechanism (Liesman et al., 2014).
Several host factors contribute to the pathogenesis of RSV infection and its long-term effects, including age, prematurity, underlying respiratory conditions such as chronic lung disease including cystic fibrosis, deficiencies in specific immune components or dysregulated immune responses (reviewed by Carvajal et al., 2019). In some cases, an exaggerated immune response to RSV infection can affect the host's ability to control viral infection leading to immunopathology. For example, elevated production of Th2-type cytokines (IL-4, IL-5 and IL-13) in response to RSV infection leads to airway hyperreactivity and increased risk of developing asthma after hRSV infection (Vu et al., 2019; Dong et al., 2023; reviewed by Norlander & Peebles 2020; Manti & Piedimonte 2022). The outcome of RSV infection depends on a complex interplay between the immune responses induced by the host and the strategies developed by RSV to subvert these responses.
This Reactome module describes molecular mechanisms by which specific RSV components modulate innate and adaptive immune responses, programmed cell death, and host gene expression.
Evidence (PubMed): 31622448, 11991994, 35308390, 32290326, 31592409, 16424189, 32509597, 32397226, 35216012, 31237777, 32331282, 17108032, 29509814, 37159271, 19130934, 25513775, 24713657, 26119025, 36685501, 31572372, 24801878, 20015982, 36655191, 36204661, 32216549